Organism: Homo sapiens

Regulation collected from pathway and interaction resources:
TEK (Angiopoietin-1 receptor) acts on [this gene product] [CellCall, CellPhoneDB, HINT, HPRD, PhosphoPoint; PMID 10051567, 20708158]
GLI1 (Transcription activator GLI1) induces transcription of [this gene product] [TFactS; PMID 19095649]

Intercellular roles and location: extracellular, ligand, secreted, transmembrane
SignaLink pathways: Receptor tyrosine kinase

Target: ANGPT4
Identifier: Q9Y264
Protein name: Angiopoietin-4